gamma-glutamyl-leucine
Azumapecten farreri, Comparative Toxicogenomics Database, MeSH C100511

Effects on cell and tissue processes:
- [sodium arsenite affects peptide metabolic process] which results in increased abundance of gamma-glutamyl-leucine, in Gills (PMID 36459772)
